Candidate Homo sapiens genes, from OCR of the figure and alias matching: AGT, PC, TNF, CA1, APP

Caption: Pathway map of YQHXTLF in the treatment of DPN. AGE/RAGE signaling causes activation of multiple intracellular signaling pathways involving NADPH oxidase, protein kinase C (PKC), and MAPKs and promotes the expression of multiple proinflammatory cytokines, leading to segmental demyelination of peripheral neurons.
Paper: Network Pharmacology and Molecular Docking Study on the Potential Mechanism of Yi-Qi-Huo-Xue-Tong-Luo Formula in Treating Diabetic Peripheral Neuropathy. Yixuan Lin, et al. J Diabetes Res. 2021;2021:9941791. PMC8188603, F7
Pathway figure: Network Pharmacology and Molecular Docking Study on the Potential Mechanism of Yi-Qi-Huo-Xue-Tong-Luo Formula in Treating Diabetic Peripheral Neuropathy
